Effect of autophagy on liver regeneration in the aged individual
Modulation of Autophagy: A Novel “Rejuvenation” Strategy for the Aging Liver. Fengming Xu, et al. Oxid Med Cell Longev. 2021;2021:6611126. PMC7889356, F6

The effect of autophagy on liver regeneration in the aged individual. Liver resection and aging lead to mitochondrial dysfunction. Autophagy can degrade dysfunctional mitochondria and other cellular components to promote the synthesis of new organelles and energy production, thereby facilitating liver regeneration. However, the induction of autophagy through the mTOR pathway impedes cell proliferation. Therefore, inducing autophagy via the mTOR-independent pathway is more appropriate for promoting liver regeneration.
